A lipid-related gene of Mus musculus (LIPID MAPS Proteome Database).

GO process: response to organic cyclic compound (IEA); response to organonitrogen compound (IEA)
Domains: Phosphatidylethanolamine-binding, conserved site; Phosphatidylethanolamine-binding protein PEBP

Together, these records describe Pbp2, phosphatidylethanolamine binding protein 2 (Mus musculus).